Organism: Pseudomonadaceae
Source: RegPrecise 3
Regulator type: Transcription factor
Regulation mode: repressor
Genomes: Pseudomonas syringae pv. tomato str. DC3000 (6 genes); Pseudomonas stutzeri A1501 (7 genes)
Most common sites: TTCAGACCAAATGGTCTGCT, AGCAGACCATTTGGTCTGAA, TTCGGACCAAATGGTCCACA, TGTGGACCATTTGGTCCGAA

Regulated gene orthologs, most conserved first:
- rutA (Pyrimidine oxygenase): 2 of 2 genomes (PSPTO1157, PST_3597)
- rutB (Peroxyureidoacrylate / ureidoacrylate amido hydrolase): 2 of 2 genomes (PSPTO1156, PST_3598)
- rutC (Aminoacrylate peracid reductase): 2 of 2 genomes (PSPTO1155, PST_3599)
- rutD (Aminoacrylate hydrolase): 2 of 2 genomes (PSPTO1154, PST_3600)
- rutF (Flavin reductase): 2 of 2 genomes (PSPTO1153, PST_3602)
- rutR4 (Transcriptional regulator RutR of pyrimidine catabolism, TetR family): 2 of 2 genomes (PSPTO1158, PST_3596)
- rutE (3-hydroxy propionic acid dehydrogenase): 1 of 2 genomes (PST_3601)

Regulog: RutR4 - Pseudomonadaceae
Biological process: Pyrimidine utilization
Effector: Uracil
Regulator family: TetR
